ACO2: pathway-derived functional interactions
Reactome functional interaction network. Organism: Homo sapiens.

ACO2 is acted on by [catalysis, shared input] FXN.
ACO2 is functionally linked, without direction, to [same complex, shared input] CLPP, CLPX, LONP1.